MNXR170761: reaction in the MetaNetX namespace

Reaction: (9Z,12Z)-octadecadienoate + 2-(9Z,12Z-octadecadienoyl)-sn-glycero-3-phosphocholine + H(+) = 1,2-di-(9Z,12Z-octadecadienoyl)-sn-glycero-3-phosphocholine + H2O
Mass and charge balanced.

The same reaction in each source database:
- Rhea 56640: 1,2-di-(9Z,12Z-octadecadienoyl)-sn-glycero-3-phosphocholine + H2O = 2-(9Z,12Z-octadecadienoyl)-sn-glycero-3-phosphocholine + (9Z,12Z)-octadecadienoate + H(+)
